Pathway: L-threonine degradation via propanoate pathway
Organism: Escherichia coli O6:H1 (strain CFT073 / ATCC 700928 / UPEC)

Class: Amino-acid degradation

Member: Putative reactive intermediate deaminase TdcF, gene tdcF (c3871), UniProt P0AGL3, EC 3.5.4.-
  Function: May be a post-translational regulator that controls the metabolic fate of L-threonine or the potentially toxic intermediate 2-ketobutyrate.

Sub-pathway: propanoate from L-threonine
Step 1 of 4: L-threonine dehydratase catabolic TdcB, gene tdcB (c3875), UniProt P0AGF7, EC 4.3.1.19, 4.3.1.17
  L-threonine = 2-oxobutanoate + NH4(+) [RHEA:22108]
  L-serine = pyruvate + NH4(+) [RHEA:19169]
  Cofactors: pyridoxal 5'-phosphate
  Regulation: Each protein molecule can bind up to four molecules of AMP, which act as an allosteric activator to the enzyme.
Step 4 of 4: Propionate kinase, gene tdcD (c3873), UniProt P59244, EC 2.7.2.15
  propanoate + ATP = propanoyl phosphate + ADP [RHEA:23148]
  Cofactors: Mg(2+)
  Evidence for the pathway: by sequence model
